Proposed signalling pathway showing that genetic loci deregulated through altered methylation in Beckwith-Wiedeman syndrome are upstream of pheochromocytoma-paraganglioma susceptibility genes
Recurrent, bilateral, and metastatic pheochromocytoma in a young patient with Beckwith-Wiedemann syndrome: A genetic link?. Tiffany Caza, et al. Can Urol Assoc J. 2017 May;11(5):E240-E243. PMC5426948, Fig. 2

Proposed signalling pathway showing that genetic loci deregulated through altered methylation in Beckwith-Wiedeman syndrome are upstream of pheochromocytoma-paraganglioma susceptibility genes. Green: protein or regulatory RNA encoded at chromosome 11p15.5; blue: proteins encoded by genes with known mutations in pheochromocytoma-paraganglioma; black arrows: positive regulation; red lines: negative regulation/silencing mechanisms.

Possible Homo sapiens genes, matched automatically to the figure's text: SHE, NGF, NF1, RET, MEN1, MTOR, VHL, MYC, MAK
